Regulog: MalI - Vibrionales
Species: Vibrionales
Database: RegPrecise 3
Biological process: Maltose utilization
Regulator family: LacI
Regulator type: Transcription factor
Regulation mode: repressor
Genomes: Vibrio fischeri ES114 (3 genes); Vibrio angustum S14 (3 genes); Vibrio salmonicida LFI1238 (1 genes); Vibrio shilonii AK1 (3 genes)
Most common sites: TTGATAAAACGTTTTATCAA, ATGGTAAAACGTTTTACCAC, TAGGTGAAACGTTTTATCAA, TTGATAAAACGTTTCACCTA, GTGGTAAAACGTTTTACCAT, GTGGTAAAACGTTTTATCAC

Regulated gene orthologs, most conserved first:
- malI (Maltose regulon regulatory protein MalI): 4 of 4 genomes (VF_1720, VAS14_19066, VSAL_I1618, VSAK1_23534)
- malX (PTS system, maltose and glucose-specific IIC component (EC 2.7.1.69) / PTS system, maltose and glucose-specific IIB component (EC 2.7.1.69)): 3 of 4 genomes (VF_1719, VAS14_19061, VSAK1_23539)
- malY (Cystathionine beta-lyase (EC 4.4.1.8) / Maltose regulon modulator): 3 of 4 genomes (VF_1718, VAS14_19056, VSAK1_23544)
